A KEGG ortholog group

[Functional classification]
* KEGG Orthology (KO) > Brite Hierarchies > Protein families: metabolism > Polyketide biosynthesis proteins
* Enzymes > 4. Lyases > 4.1  Carbon-carbon lyases > 4.1.1  Carboxy-lyases > 4.1.1.125  this ortholog
* Polyketide biosynthesis proteins > Polyketide tailoring proteins > beta-Branched incorporating proteins

The ortholog described above: 4-carboxy-3-alkylbut-2-enoyl-[acp] decarboxylase
KEGG ortholog K15313
Symbol: pksI, corG
EC: 4.1.1.125

[Genes in model organisms]
* Bacillus subtilis subsp. subtilis 168: pksI

[Cross-references]
* COG: COG1024

[References]
* Calderone CT et al. Convergence of isoprene and polyketide biosynthetic machinery: isoprenyl-S-carrier proteins in the pksX pathway of Bacillus subtilis. Proc Natl Acad Sci U S A 103:8977-82 (2006) doi:10.1073/pnas.0603148103
* Calderone CT. Isoprenoid-like alkylations in polyketide biosynthesis. Nat Prod Rep 25:845-53 (2008) doi:10.1039/b807243d
* Erol O et al. Biosynthesis of the myxobacterial antibiotic corallopyronin A. Chembiochem 11:1253-65 (2010) doi:10.1002/cbic.201000085
